Organism: Haemophilus influenzae (strain PittEE)

Member: Putative 8-amino-7-oxononanoate synthase, gene bioF (CGSHiEE_05345), UniProt A5UCE4, EC 2.3.1.47
  6-carboxyhexanoyl-[ACP] + L-alanine + H(+) = (8S)-8-amino-7-oxononanoate + holo-[ACP] + CO2 [RHEA:42288]
  Cofactors: pyridoxal 5'-phosphate
  Function: Catalyzes the decarboxylative condensation of pimeloyl-[acyl-carrier protein] and L-alanine to produce 8-amino-7-oxononanoate (AON), [acyl-carrier protein], and carbon dioxide.

Sub-pathway: biotin from 7,8-diaminononanoate
Step 2 of 2: Biotin synthase, gene bioB (CGSHiEE_06905), UniProt A5UD65, EC 2.8.1.6
  (4R,5S)-dethiobiotin + (sulfur carrier)-SH + 2 reduced [2Fe-2S]-[ferredoxin] + 2 S-adenosyl-L-methionine = (sulfur carrier)-H + biotin + 2 5'-deoxyadenosine + 2 L-methionine + 2 oxidized [2Fe-2S]-[ferredoxin] [RHEA:22060]
  Cofactors: [4Fe-4S] cluster, [2Fe-2S] cluster
  Evidence for the pathway: by sequence model

Pathway: biotin biosynthesis (cofactor biosynthesis) in Haemophilus influenzae (strain PittEE).
